Organism: Brucella suis biovar 1 (strain 1330)

Member: Lipoprotein signal peptidase, gene lspA (BR0149), UniProt Q8G308, EC 3.4.23.36
  Release of signal peptides from bacterial membrane prolipoproteins. Hydrolyzes -Xaa-Yaa-Zaa-|-(S,diacylglyceryl)Cys-, in which Xaa is hydrophobic (preferably Leu), and Yaa (Ala or Ser) and Zaa (Gly or Ala) have small, neutral side chains.
  Location: Cell inner membrane; Multi-pass membrane protein
  Function: This protein specifically catalyzes the removal of signal peptides from prolipoproteins.
  Evidence for the pathway: by sequence model

Pathway: lipoprotein biosynthesis (signal peptide cleavage) (protein modification) in Brucella suis biovar 1 (strain 1330).
